Compound: beta-Selinene
KEGG compound C09723

## Properties
  Formula: C15H24
  Exact mass: 204.1878
  Mol weight: 204.35

## Reactions
  trans,trans-Farnesyl diphosphate <=> beta-Selinene + Diphosphate (R08546, EC 4.2.3.66)

## Pathways
  Sesquiterpenoid and triterpenoid biosynthesis (map00909)
  Biosynthesis of secondary metabolites (map01110)

## Classification
  Lipids > PR  Prenol lipids > PR01 Isoprenoids > PR0103 C15 isoprenoids (sesquiterpenes) > PR010319 Eudesmane sesquiterpenoids
  Phytochemical compounds > Terpenoids > Sesquiterpenoids (C15) > Bisabolanes

## Cross-references
  CAS: 17066-67-0
  PubChem: 11911
  ChEBI: 10443
  LIPIDMAPS: LMPR0103190014
  KNApSAcK: C00003186
  J-GLOBAL: J13.951C
